Lysophospholipid acyltransferase 2 (gene MBOAT2, UniProt Q6ZWT7, HMDBP11814, locus 2p25.1); also called LPLAT 2, 1-acylglycerophosphate O-acyltransferase, 1-acylglycerophosphoethanolamine O-acyltransferase, Lysophosphatidic acid acyltransferase, Lysophosphatidylethanolamine acyltransferase, Membrane-bound O-acyltransferase domain-containing protein 2, LPAAT, Lyso-PA acyltransferase, LPEAT, Lyso-PE acyltransferase, O-acyltransferase domain-containing protein 2

Organism: Homo sapiens
EC: 2.3.1.-, 2.3.1.51, 2.3.1.23, 2.3.1.n7
Specific function: Acyltransferase which mediates the conversion of lysophosphatidylethanolamine (1-acyl-sn-glycero-3-phosphoethanolamine or LPE) into phosphatidylethanolamine (1,2-diacyl-sn-glycero-3-phosphoethanolamine or PE) (LPEAT activity). Catalyzes also the acylation of lysophosphatidic acid (LPA) into phosphatidic acid (PA) (LPAAT activity). Has also a very weak lysophosphatidylcholine acyltransferase (LPCAT activity). Prefers oleoyl-CoA as the acyl donor. Lysophospholipid acyltransferases (LPLATs) catalyze the reacylation step of the phospholipid remodeling pathway also known as the Lands cycle.

Reactions
Acyl-CoA+1-acyl-sn-glycero-3-phosphoethanolamine = Coenzyme A+1,2-diacyl-sn-glycero-3-phosphoethanolamine (experimental data)
Acyl-CoA+1-acyl-sn-glycerol 3-phosphate = Coenzyme A+1,2-diacyl-sn-glycerol 3-phosphate (experimental data)

Pathways
Glycerolipid metabolism (map00561); Glycerophospholipid metabolism (map00564); phospholipid metabolism

Associated metabolites
Coenzyme A; Lysophosphatidylcholine

Gene Ontology
Biological process: phosphatidylethanolamine acyl-chain remodeling; phosphatidylcholine acyl-chain remodeling; glycerophospholipid biosynthetic process
Cellular component: integral to membrane; endoplasmic reticulum membrane
Molecular function: 1-acylglycerol-3-phosphate O-acyltransferase activity